Pathway figure: GSL biosynthetic pathway for brain glycosphingolipids Sche-in red
Paper: Human genetic disorders involving glycosylphosphatidylinositol (GPI) anchors and glycosphingolipids (GSL). Bobby G. Ng, et al. J Inherit Metab Dis. ;38(1):171-178. PMC4373530, F2

Caption: GSL biosynthetic pathway for brain glycosphingolipids Sche-in red. Permission was granted to use a modified version of figure matic showing the major pathway for biosynthesis of brain 10.2 from chapter 10 Essentials of Glycobiology, second ed., CSHLP, glycosphingolipids. Steps that involve genetic disorders are highlighted 2009
